MNXR193741: reaction in the MetaNetX namespace

Reaction: PMF [side 1] + 4,6-pyr-alpha-D-Gal-(1->4)-beta-D-GlcA-(1->3)-2-O-Ac-alpha-D-Gal-(1->3)-alpha-L-Fuc-(1->4)-3-O-Ac-alpha-L-Fuc-(1->3)-alpha-D-Glc-PP-Und [side 2] = PMF [side 2] + 4,6-pyr-alpha-D-Gal-(1->4)-beta-D-GlcA-(1->3)-2-O-Ac-alpha-D-Gal-(1->3)-alpha-L-Fuc-(1->4)-3-O-Ac-alpha-L-Fuc-(1->3)-alpha-D-Glc-PP-Und [side 1]
Mass and charge balanced. Transport between compartments.
Compounds:
- PMF (MNXM01; mnx:PMF), H, charge 1, SMILES [H+]
- 4,6-pyr-alpha-D-Gal-(1->4)-beta-D-GlcA-(1->3)-2-O-Ac-alpha-D-Gal-(1->3)-alpha-L-Fuc-(1->4)-3-O-Ac-alpha-L-Fuc-(1->3)-alpha-D-Glc-PP-Und (MNXM1132786; metacycM:CPD-24196), C98H152O40P2, charge -4, SMILES CC(=O)O[C@H]1[C@@H](O[C@H]2[C@H](O)[C@H](O[C@H]3[C@@H](OC(C)=O)[C@H](O)[C@H](O[C@@H]4[C@@H](O)[C@@H](OP(=O)([O-])OP(=O)([O-])OC/C=C(/C)CC/C=C(/C)CC/C=C(/C)CC/C=C(/C)CC/C=C(/C)CC/C=C(/C)CC/C=C(/C)CC/C=C(/C)CC/C=C(\C)CC/C=C(\C)CCC=C(C)C)O[C@H](CO)[C@H]4O)O[C@H]3C)O[C@@H](C)[C@H]2O)O[C@H](CO)[C@H](O)[C@@H]1O[C@@H]1O[C@H](C(=O)[O-])[C@@H](O[C@H]2O[C@@H]3CO[C@@](C)(C(=O)[O-])O[C@@H]3[C@H](O)[C@H]2O)[C@H](O)[C@H]1O

The same reaction in each source database:
- MetaCyc RXN-22217: 4,6-pyr-alpha-D-Gal-(1->4)-beta-D-GlcA-(1->3)-2-O-Ac-alpha-D-Gal-(1->3)-alpha-L-Fuc-(1->4)-3-O-Ac-alpha-L-Fuc-(1->3)-alpha-D-Glc-PP-Und [inside] + H+ [outside] => 4,6-pyr-alpha-D-Gal-(1->4)-beta-D-GlcA-(1->3)-2-O-Ac-alpha-D-Gal-(1->3)-alpha-L-Fuc-(1->4)-3-O-Ac-alpha-L-Fuc-(1->3)-alpha-D-Glc-PP-Und [outside] + H+ [inside]
